EC 3.5.3.12: agmatine deiminase (BRENDA) (part 3 of 3)
Reaction: agmatine + H2O = N-Carbamoylputrescine + NH3

Application:
- analysis (development of a multiplex PCR method for the simultaneous detection of four genes involved in the production of histamine, i.e. histidine decarboxylase hdc, tyramine, i.e.tyrosine decarboxylase tyrdc, and putrescine, via either ornithine decarboxylase odc, or agmatine deiminase agdi. A collection of 810 lactic acid bacteria strains isolated from wine and cider was screened. The most frequent gene corresponds to the agdi gene detected in 112 strains, 14% of all lactic acid bacteria strains, of 10 different lactic acid bacteria species); Bacteria [Coton 2010]
- drug development (Campylobacter jejuni agmatine deiminase is a potentially important target for combatting antibiotic resistance); Campylobacter jejuni subsp. jejuni serotype O:2 [Shek 2017]
- food industry (development of a multiplex PCR method for the simultaneous detection of four genes involved in the production of histamine, i.e. histidine decarboxylase hdc, tyramine, i.e.tyrosine decarboxylase tyrdc, and putrescine, via either ornithine decarboxylase odc, or agmatine deiminase agdi. A collection of 810 lactic acid bacteria strains isolated from wine and cider was screened. The most frequent gene corresponds to the agdi gene detected in 112 strains, 14% of all lactic acid bacteria strains, of 10 different lactic acid bacteria species); Bacteria [Coton 2010]
- medicine (developing of an analytic method for agmatine, being an important reagent for medical research); Rhodococcus sp. [Shoeb 1996]
- medicine (remove of dental plaque biofilms); Streptococcus ratti, Streptococcus mutans, Streptococcus sobrinus, Streptococcus criceti, Streptococcus downei [Griswold 2009]
- nutrition (developing of an analytic method for agmatine, being an important reagent for food research); Rhodococcus sp. [Shoeb 1996]

Names used:
- enzyme belongs to the family of C-N-hydrolases; Arabidopsis thaliana [Janowitz 2003]
- AgD; Helicobacter pylori, Streptococcus mutans, Listeria monocytogenes serotype 1/2a [Jones 2010a, Marchenko 2015, Soares 2016]
- AgDI; Enterococcus faecalis, Pseudomonas aeruginosa, Bacillus cereus, Latilactobacillus sakei, Lentilactobacillus hilgardii, Lactococcus cremoris, Listeria monocytogenes [Llacer 2007, Landete 2010, del Rio 2015, Cheng 2013, Chen 2013, Suarez 2013, Perez 2017]
- agmatine amidinohydrolase; Cucumis sativus [Sakakibara 2003]
- agmatine deiminase; Arabidopsis thaliana, Cucumis sativus, Selenomonas ruminantium, Pseudomonas aeruginosa, Enterococcus faecalis, Bacillus cereus, Lentilactobacillus hilgardii, Streptococcus mutans, Streptococcus sanguinis, Streptococcus ratti, Streptococcus salivarius, Streptococcus oralis, Streptococcus sobrinus, Streptococcus criceti, Streptococcus downei, Porphyromonas gingivalis, Latilactobacillus sakei [Janowitz 2003, Sakakibara 2003, Liao 2008, Landete 2008, Liu 2009a, Griswold 2009, Jones 2010b, Landete 2010]
- agmatine deiminaseHpAgD; Helicobacter pylori [Jones 2010b]
- agmatine iminohydrolase; Pseudomonas aeruginosa [Nakada 2001]
- agu2A; Pseudomonas aeruginosa PA14 [Williams 2010]
- AguA; Pseudomonas aeruginosa, Selenomonas ruminantium, Enterococcus faecalis, Bacillus cereus, Latilactobacillus sakei, Lentilactobacillus hilgardii, Lactococcus cremoris [Nakada 2003, Liao 2008, Landete 2010, del Rio 2015, Perez 2017]
- aguA protein; Pseudomonas aeruginosa [Nakada 2001]
- AguA1; Listeria monocytogenes [Cheng 2013]
- aguA2; Lentilactobacillus hilgardii [Landete 2010]
- AIH; Arabidopsis thaliana [Janowitz 2003]
- PgAgD; Porphyromonas gingivalis [Jones 2010b]
- putrescine synthase; Lathyrus sativus, Cucumis sativus [Srivenugopal 1981, Prasad 1986]
- SmAgD; Streptococcus mutans [Jones 2010b]

References:
[Srivenugopal 1981] Srivenugopal, K.S.; Adiga, P.R. Enzymic conversion of agmatine to putrescine in Lathyrus sativus seedlings. Purification and properties of a multifunctional enzyme (putrescine synthase) (1981), J. Biol. Chem., 256, 9532-9541.
[Prasad 1986] Prasad, G.L.; Adiga, P.R. Purification and characterization of putrescine synthase from cucumber seedlings. A multifunctional enzyme involved in putrescine biosynthesis (1986), J. Biosci., 10, 373-391.
[Shoeb 1996] Shoeb, S.M.; Shimizu, E.; Yorifuji, T. Differential enzymatic measurement of agmatine, putrescine, and diguanidinobutane (1996), Biosci. Biotechnol. Biochem., 60, 69-72.
[Nakada 2003] Nakada, Y.; Itoh, Y. Identification of the putrescine biosynthetic genes in Pseudomonas aeruginosa and characterization of agmatine deiminase and N-carbamoylputrescine amidohydrolase of the arginine decarboxylase pathway (2003), Microbiology, 149, 707-714.
[Janowitz 2003] Janowitz, T.; Kneifel, H.; Piotrowski, M. Identification and characterization of plant agmatine iminohydrolase, the last missing link in polyamine biosynthesis of plants (2003), FEBS Lett., 544, 258-261.
[Sakakibara 2003] Sakakibara, Y.; Yanagisawa, H. Agmatine deiminase from cucumber seedlings is a mono-specific enzyme: purification and characteristics (2003), Protein Expr. Purif., 30, 88-93.
[Nakada 2001] Nakada, Y.; Jiang, Y.; Nishijyo, T.; Itoh, Y.; Lu, C.D. Molecular characterization and regulation of the aguBA operon, responsible for agmatine utilization in Pseudomonas aeruginosa PAO1 (2001), J. Bacteriol., 183, 6517-6524.
[Llacer 2007] Llacer, J.L.; Polo, L.M.; Tavarez, S.; Alarcon, B.; Hilario, R.; Rubio, V. The gene cluster for agmatine catabolism of Enterococcus faecalis: study of recombinant putrescine transcarbamylase and agmatine deiminase and a snapshot of agmatine deiminase catalyzing its reaction (2007), J. Bacteriol., 189, 1254-1265.
[Liao 2008] Liao, S.; Poonpairoj, P.; Ko, K.; Takatuska, Y.; Yamaguchi, Y.; Abe, N.; Kaneko, J.; Kamio, Y. Occurrence of agmatine pathway for putrescine synthesis in Selenomonas ruminatium (2008), Biosci. Biotechnol. Biochem., 72, 445-455.
[Landete 2008] Landete, J.M.; Arena, M.E.; Pardo, I.; Manca de Nadra, M.C.; Ferrer, S. Comparative survey of putrescine production from agmatine deamination in different bacteria (2008), Food Microbiol., 25, 882-887.
[Liu 2009a] Liu, Y.; Zeng, L.; Burne, R.A. AguR is required for induction of the Streptococcus mutans agmatine deiminase system by low pH and agmatine (2009), Appl. Environ. Microbiol., 75, 2629-2637.
[Griswold 2009] Griswold, A.R.; Nascimento, M.M.; Burne, R.A. Distribution, regulation and role of the agmatine deiminase system in mutans streptococci (2009), Oral Microbiol. Immunol., 24, 79-82.
[Jones 2010a] Jones, J.E.; Causey, C.P.; Lovelace, L.; Knuckley, B.; Flick, H.; Lebioda, L.; Thompson, P.R. Characterization and inactivation of an agmatine deiminase from Helicobacter pylori (2010), Bioorg. Chem., 38, 62-73.
[Coton 2010] Coton, M.; Romano, A.; Spano, G.; Ziegler, K.; Vetrana, C.; Desmarais, C.; Lonvaud-Funel, A.; Lucas, P.; Coton, E. Occurrence of biogenic amine-forming lactic acid bacteria in wine and cider (2010), Food Microbiol., 27, 1078-1085.
[Williams 2010] Williams, B.J.; Du, R.H.; Calcutt, M.W.; Abdolrasulnia, R.; Christman, B.W.; Blackwell, T.S. Discovery of an operon that participates in agmatine metabolism and regulates biofilm formation in Pseudomonas aeruginosa (2010), Mol. Microbiol., 76, 104-119.
[Jones 2010b] Jones, J.E.; Dreyton, C.J.; Flick, H.; Causey, C.P.; Thompson, P.R. Mechanistic studies of agmatine deiminase from multiple bacterial species (2010), Biochemistry, 49, 9413-9423.
[Landete 2010] Landete, J.M.; Arena, M.E.; Pardo, I.; Manca de Nadra, M.C.; Ferrer, S. The role of two families of bacterial enzymes in putrescine synthesis from agmatine via agmatine deiminase (2010), Int. Microbiol., 13, 169-177.
[del Rio 2015] del Rio, B.; Linares, D.M.; Ladero, V.; Redruello, B.; Fernandez, M.; Martin, M.C.; Alvarez, M.A. Putrescine production via the agmatine deiminase pathway increases the growth of Lactococcus lactis and causes the alkalinization of the culture medium (2015), Appl. Microbiol. Biotechnol., 99, 897-905.
[Marchenko 2015] Marchenko, M.; Thomson, A.; Ellis, T.N.; Knuckley, B.; Causey, C.P. Development of a clickable activity-based protein profiling (ABPP) probe for agmatine deiminases (2015), Bioorg. Med. Chem., 23, 2159-2167.
[Cheng 2013] Cheng, C.; Chen, J.; Fang, C.; Xia, Y.; Shan, Y.; Liu, Y.; Wen, G.; Song, H.; Fang, W. Listeria monocytogenes aguA1, but not aguA2, encodes a functional agmatine deiminase: biochemical characterization of its catalytic properties and roles in acid tolerance (2013), J. Biol. Chem., 288, 26606-26615.
[Chen 2013] Chen, J.; Chen, F.; Cheng, C.; Fang, W. Prevalence of the lmo0036-0043 gene cluster encoding arginine deiminase and agmatine deiminase systems in Listeria monocytogenes (2013), New Microbiol., 36, 187-192.
[Suarez 2013] Suarez, C.; Espariz, M.; Blancato, V.S.; Magni, C.; PLoS ONE 8, e76170 (2013) Expression of the agmatine deiminase pathway in Enterococcus faecalis is activated by the AguR regulator and repressed by CcpA and PTS(Man) systems
[Perez 2017] Perez, M.; Ladero, V.; Del Rio, B.; Redruello, B.; de Jong, A.; Kuipers, O.; Kok, J.; Martin, M.C.; Fernandez, M.; Alvarez, M.A. The relationship among tyrosine decarboxylase and agmatine deiminase pathways in Enterococcus faecalis (2017), Front. Microbiol., 8, 2107 .
[Soares 2016] Soares, C.A.; Knuckley, B. Mechanistic studies of the agmatine deiminase from Listeria monocytogenes (2016), Biochem. J., 473, 1553-1561 .
[Shek 2017] Shek, R.; Dattmore, D.A.; Stives, D.P.; Jackson, A.L.; Chatfield, C.H.; Hicks, K.A.; French, J.B. Structural and functional basis for targeting Campylobacter jejuni agmatine deiminase to overcome antibiotic resistance (2017), Biochemistry, 56, 6734-6742 .